Reaction: H+ + NADPH + O2 + Progesterone <-> H2O + NADP+ + 6beta-Hydroxyprogesterone (SABIO-RK)

Homo sapiens: unspecific monooxygenase (EC 1.14.14.1), CYP1B1 (Q16678). Source: Catalytic properties of polymorphic human cytochrome P450 1B1 variants (PMID 10426814).
  - O2 + H+ + NADPH + Progesterone => 6beta-Hydroxyprogesterone + H2O + NADP+
  - NADPH + H+ + O2 + Progesterone => 6beta-Hydroxyprogesterone + H2O + NADP+
  - NADPH + H+ + Progesterone + O2 => H2O + 6beta-Hydroxyprogesterone + NADP+
  - H+ + NADPH + O2 + Progesterone => 6beta-Hydroxyprogesterone + NADP+ + H2O
  values for mutant CYP1B1 Ala119,Leu432, pH 7.4, 37.0 °C: Km(Progesterone) 2.5e-05 M, Km(Progesterone) 2.3e-05 M
  values for mutant CYP1B1 Ser119,Leu432, pH 7.4, 37.0 °C: Km(Progesterone) 7.4e-05 M, Km(Progesterone) 4.6e-05 M
  values for mutant CYP1B1 Ala119,Val432, pH 7.4, 37.0 °C: Km(Progesterone) 0.000167 M, Km(Progesterone) 0.000154 M
  values for mutant CYP1B1 Ser119,Val432, pH 7.4, 37.0 °C: Km(Progesterone) 0.000109 M, Km(Progesterone) 7.5e-05 M